Reaction: S-adenosyl-L-homocysteine (MNXM1102167) + Methylcobalamin (MNXM727391) = Vitamin B12r (MNXM1104738) + S-adenosyl-L-methionine (MNXM1363767)
Not balanced or not checked.

The same reaction in each source database:
- BiGG: S-Adenosyl-L-homocysteine + 4 H+ + Methylcobalamin = S-Adenosyl-L-methionine + Cob II alamin C62H88CoN13O14P

Names: RE2493

Source identifiers: BiGG RE2493C
MetaNetX MNXR103686
